(2R,3R,5R)-2-(S-pantetheinyl)-carbapenam-3-carboxylate + methylcob(III)alamin + S-adenosyl-L-methionine = (2R,3R,5S,6R)-6-(methyl)-2-(S-pantetheinyl)-carbapenam-3-carboxylate + cob(III)alamin + 5'-deoxyadenosine + L-methionine
Rhea reaction RHEA:81907

Left side:
- (2R,3R,5R)-2-(S-pantetheinyl)-carbapenam-3-carboxylate: CHEBI:230520; formula C18H28N3O7S, charge -1; SMILES CC(C)(CO)[C@@H](O)C(=O)NCCC(=O)NCCS[C@@H]1C[C@H]2CC(=O)N2[C@@H]1C(=O)[O-]
- methylcob(III)alamin [methylcobalamin]: CHEBI:28115; formula C63H91CoN13O14P, charge 0; SMILES CC1=C2N3[C@@H]4[C@H](CC(N)=O)[C@@]2(C)CCC(=O)NC[C@@H](C)OP(=O)([O-])O[C@H]2[C@@H](O)[C@H](O[C@@H]2CO)n2c[n+](c5cc(C)c(C)cc52)[Co-3]325(C)[N+]3=C1[C@@H](CCC(N)=O)C(C)(C)C3=CC1=[N+]2C(=C(C)C2=[N+]5[C@]4(C)[C@@](C)(CC(N)=O)[C@@H]2CCC(N)=O)[C@@](C)(CC(N)=O)[C@@H]1CCC(N)=O
- S-adenosyl-L-methionine [S-adenosyl-L-methionine zwitterion]: CHEBI:59789; formula C15H23N6O5S, charge 1; SMILES C[S+](CC[C@H]([NH3+])C(=O)[O-])C[C@H]1O[C@@H](n2cnc3c(N)ncnc32)[C@H](O)[C@@H]1O
Right side:
- (2R,3R,5S,6R)-6-(methyl)-2-(S-pantetheinyl)-carbapenam-3-carboxylate: CHEBI:230521; formula C19H30N3O7S, charge -1; SMILES C[C@H]1C(=O)N2[C@H](C(=O)[O-])[C@H](SCCNC(=O)CCNC(=O)[C@H](O)C(C)(C)CO)C[C@@H]12
- cob(III)alamin: CHEBI:28911; formula C62H88CoN13O14P, charge 1; SMILES CC1=C2N3[C@@H]4[C@H](CC(N)=O)[C@@]2(C)CCC(=O)NC[C@@H](C)OP(=O)([O-])O[C@H]2[C@@H](O)[C@H](O[C@@H]2CO)n2c[n+](c5cc(C)c(C)cc52)[Co-2]325[N+]3=C1[C@@H](CCC(N)=O)C(C)(C)C3=CC1=[N+]2C(=C(C)C2=[N+]5[C@]4(C)[C@@](C)(CC(N)=O)[C@@H]2CCC(N)=O)[C@@](C)(CC(N)=O)[C@@H]1CCC(N)=O
- 5'-deoxyadenosine: CHEBI:17319; formula C10H13N5O3, charge 0; SMILES C[C@H]1O[C@@H](n2cnc3c(N)ncnc32)[C@H](O)[C@@H]1O
- L-methionine [L-methionine zwitterion]: CHEBI:57844; formula C5H11NO2S, charge 0; SMILES CSCC[C@H]([NH3+])C(=O)[O-]
Reaction SMILES (left to right): [H][C@]12CC(=O)N1[C@H](C(=O)[O-])[C@H](SCCNC(=O)CCNC(=O)[C@H](O)C(C)(C)CO)C2.[H][C@]12[C@H](CC(N)=O)[C@@]3(C)CCC(=O)NC[C@@H](C)OP(=O)([O-])O[C@H]4[C@@H](O)[C@H](O[C@@H]4CO)N4/C=[N+](\C5=CC(C)=C(C)C=C54)[Co-3]456(C)N1C3=C(C)C1=[N+]4/C(=C\C3=[N+]5/C(=C(/C)C4=[N+]6[C@]2(C)[C@@](C)(CC(N)=O)[C@@H]4CCC(N)=O)[C@@](C)(CC(N)=O)[C@@H]3CCC(N)=O)C(C)(C)[C@@H]1CCC(N)=O.C[S+](CC[C@H]([NH3+])C(=O)[O-])C[C@H]1O[C@@H](N2C=NC3=C2N=CN=C3N)[C@H](O)[C@@H]1O>>[H][C@]1(C)C(=O)N2[C@H](C(=O)[O-])[C@H](SCCNC(=O)CCNC(=O)[C@H](O)C(C)(C)CO)C[C@]21[H].[H][C@]12[C@H](CC(N)=O)[C@@]3(C)CCC(=O)NC[C@@H](C)OP(=O)([O-])O[C@H]4[C@@H](O)[C@H](O[C@@H]4CO)N4/C=[N+](\C5=CC(C)=C(C)C=C54)[Co-2]456N1/C3=C(/C)C1=[N+]4/C(=C\C3=[N+]5/C(=C(/C)C4=[N+]6[C@]2(C)[C@@](C)(CC(N)=O)[C@@H]4CCC(N)=O)[C@@](C)(CC(N)=O)[C@@H]3CCC(N)=O)C(C)(C)[C@@H]1CCC(N)=O.C[C@H]1O[C@@H](N2C=NC3=C(N)N=CN=C32)[C@H](O)[C@@H]1O.CSCC[C@H]([NH3+])C(=O)[O-]
Status: approved, chemically balanced.
Cross-references: MetaCyc RXN-24731
Comment: RHEA:81907 part of RHEA:79659

Literature: PMID:26240322
